Organism: Mus musculus
Source: miRTarBase
Content: experimentally tested microRNA to target interactions; genes are those of the organism named

Repressed targets with strong evidence (16):
- Ache (acetylcholinesterase): Flow, qRT-PCR, Western blot; PMID 23780851
- Arhgap32 (Rho GTPase activating protein 32): Luciferase reporter assay (site CUCUGCUGGACAGUGGACUGUUC); PMID 22246100
- Btg2 (BTG anti-proliferation factor 2): Immunoprecipitaion, Luciferase reporter assay, qRT-PCR, Western blot (site ACCCUAGAGCUGGACUGUUG); PMID 21118894
- Ep300 (E1A binding protein p300): Immunoprecipitaion, Luciferase reporter assay, qRT-PCR, Western blot (site UUGGAUCACUGUAUAGACUGUUA); Immunoprecipitaion, Luciferase reporter assay, qRT-PCR, Western blot, Other; PMID 21118894, 26686902
- Foxo3 (forkhead box O3): qRT-PCR, Western blot; qRT-PCR, Microarray, Western blot (site aacCCA--GCAG-AGACUGUUa); PMID 23011132, 25564423
- Fxr1 (FMR1 autosomal homolog 1): Luciferase reporter assay, Western blotting, Immunofluorescence, qRT-PCR; PMID 32333305
- Hdac3 (histone deacetylase 3): In situ hybridization, Luciferase reporter assay, qRT-PCR, Western blotting (site UCCUUCUGUCCUUCCAACACAGAGACUGUUA); PMID 31669733
- Kdm5a (lysine demethylase 5A): Immunoprecipitaion, Luciferase reporter assay, qRT-PCR, Western blot (site AUGUCUCUGACUACUGACUGUUC, UAUAUAUAUAUAUUUACUGUUAC); PMID 21118894
- Mapt (microtubule-associated protein tau): Luciferase reporter assay, qRT-PCR, Western blot; PMID 26362250
- Mecp2 (methyl CpG binding protein 2): Immunoprecipitaion, Luciferase reporter assay, qRT-PCR, Western blot (site ACCAAAUAUCACCAGGACUGUUA); Immunoblot, Immunohistochemistry, Immunoprecipitaion, qRT-PCR, Luciferase reporter assay, Western blot, Other; PMID 21118894, 19843474
- Mmp9 (matrix metallopeptidase 9): Luciferase reporter assay, Reporter assay (site TTTGTCAGGTTGTTCTTTCCTGCC, TTCGAATGTTCTTTCCTGCC); PMID 21057503
- Nr4a2 (nuclear receptor subfamily 4, group A, member 2): Luciferase reporter assay, Western blot (site CAACUACCUGUCUAAACUGUUG, CAACUACCUGUCUAAAGUGUAG); PMID 22328530
- Paip2 (polyadenylate-binding protein-interacting protein 2): Immunoprecipitaion, Luciferase reporter assay, qRT-PCR, Western blot (site UAAUAAAAGCUGAGACUGUUA); PMID 21118894
- Ptbp2 (polypyrimidine tract binding protein 2): Luciferase reporter assay, Microarray, qRT-PCR, Western blot; PMID 21807765
- Pten (phosphatase and tensin homolog): Luciferase reporter assay, Microarray, qRT-PCR; PMID 31918917
- Sox4 (SRY (sex determining region Y)-box 4): Immunoblot, Luciferase reporter assay, Next Generation Sequencing (NGS), qRT-PCR; PMID 26371188

Weak evidence from Flow cytometry, Microarray, qRT-PCR, PMID 33679792 (1):
Hmgb1

Weak evidence from HITS-CLIP, PMID 21258322 (7):
Ado, Sco1, Stambp, Tnfsf10, Vmp1, Xrcc2, Zyg11b

Weak evidence from HITS-CLIP, PMID 23142080 (1):
Rgs7bp

Weak evidence from HITS-CLIP, PMID 23597149 (1):
Rictor

Weak evidence from HITS-CLIP, PMID 25083871 (7):
- Usp54 (ubiquitin specific peptidase 54)
- Cdc37l1 (cell division cycle 37-like 1)
- Zfyve1 (zinc finger, FYVE domain containing 1)
- Cdh4 (cadherin 4)
- Arrdc3 (arrestin domain containing 3)
- Elovl7 (ELOVL fatty acid elongase 7)
- Slc11a2 (solute carrier family 11 (proton-coupled divalent metal ion transporters), member 2)

microRNA: mmu-miR-132-3p
